Regulated entity: ADAM19
Type: protein
Organism: Homo sapiens
Identifier: Q9H013
Protein name: Disintegrin and metalloproteinase domain-containing protein 19

Curated causal relations that act on it:
NOTCH (protein family: NOTCH1, NOTCH2, NOTCH4, NOTCH3) increases the expression of ADAM19 by transcriptional regulation (indirect).
  Evidence (PMID 10933396; Homo sapiens): Interestingly, in absence of delta signal, both hes-1 and tcfl5 decreased, and further decreased by incubation with dapt. (figure 4). This pharmacological approach therefore provides additional evidence that tcfl5, similar to hes1, is a true notch target gene.

NOTCH1 (Neurogenic locus notch homolog protein 1) increases the expression of ADAM19 by transcriptional regulation (indirect).
  Evidence (PMID 10933396; Homo sapiens, T-lymphocyte, thymoma cell): Deltex, meltrin beta, ifi-202, and ifi-204 were also upregulated by notchic in the 2b4.11 t cell hybridoma, whereas ifi-d3 was expressed constitutively at relatively high levels and slightly upregulated by notchic, and pre-talfa was not expressed. Deltex, meltrin beta, pre-talfa, ifi-202, and ifi-204 were upregulated by notchic expression in the akr1 dp thymoma cell line, whereas ifi-d3 was not expressed